Diseases and regulator effects networks associated with the differentially expressed peptide precursors
Peptidome analysis of umbilical cord mesenchymal stem cell (hUC-MSC) conditioned medium from preterm and term infants. Yu Wang, et al. Stem Cell Res Ther. 2020;11:414. PMC7510303, Fig. 4

Diseases and regulator effects networks associated with the differentially expressed peptide precursors. Functional proteins related to a developmental disorder and b inflammatory response. Regulator effects network related to c cellular development, embryonic development, and organismal development and d organismal injury and abnormalities. Precursor proteins, diseases, and functions are shown as nodes, and the biological relationships between nodes are represented as lines with arrows. All lines are supported by at least one literature reference from the ingenuity pathway analysis (IPA) analysis. The intensity of the node color indicates the degree of upregulation (red) or downregulation (green)

Automatic matches of the figure's words to Homo sapiens gene names (unchecked): SLC4A4, AGO2, BSN, KMT2C, COL4A4, STIM1, KALRN, CROCC, SYNE1, THRA, BIRC6, DUSP10, SYNE2, EPAS1, TSC2, AHNAK, IL17RC, GRHL3, SCN11A, JAG2, APC2, PIGR, MTR, LRP1B, SPHK2, PGR, MYO10, MUC19, MMRN1, TMPO, BAHCC1, RNF123, ATN1, SNTB2, KLF14
